DgcB, Dimethylglycine catabolism DgcB, Dimethylglycine catabolism (dgcB, PA5399); also called dgcB

Organism: Pseudomonas aeruginosa PAO1
Location: Cytoplasmic Membrane
General function: choline catabolic process, glycine betaine catabolic process
Specific function: iron-sulfur cluster binding, dimethylglycine dehydrogenase activity, dimethylglycine oxidase activity